ModelSEED biochemistry: compounds

5-methylhexanoyl-CoA (cpd35463): formula C28H44N7O17P3S, charge -4, mass 875.674; SMILES CC(C)CCCC(=O)SCCNC(=O)CCNC(=O)[C@H](O)C(C)(C)COP(=O)([O-])OP(=O)([O-])OC[C@H]1O[C@@H](n2cnc3c(N)ncnc32)[C@H](O)[C@@H]1OP(=O)([O-])[O-]; InChIKey KQVPATRBGPRFQO-SVHODSNWSA-J; MetaCyc CPD-20283
apo-8'-lycopenal (cpd35469): formula C30H40O, charge 0, mass 416.645; SMILES CC(C)=CCC/C(C)=C/C=C/C(C)=C/C=C/C(C)=C/C=C/C=C(C)/C=C/C=C(\C)C=O; InChIKey AQXFMDSHWVVBIM-DCLDNXSWSA-N; MetaCyc CPD-21147
methoxyspheroidenone (cpd35470): formula C42H62O3, charge 0, mass 614.95; SMILES COC(C)(C)CCC/C(C)=C/CC/C(C)=C/C=C/C(C)=C/C=C/C=C(C)/C=C/C=C(C)/C=C/C=C(C)/C=C/C(=O)C(C)(C)OC; InChIKey DUHDYFGXWSZKKS-HHIGAVIFSA-N; MetaCyc CPD-17307
3-hydroxy-6-methyloctanoate (cpd35472): formula C9H17O3, charge -1, mass 173.231; SMILES CCC(C)CCC(O)CC(=O)[O-]; InChIKey CKOHYUUVZVLYIP-UHFFFAOYSA-M; MetaCyc CPD-20065
(7R)-(E)-hinokiresinol (cpd35475): formula C17H16O2, charge 0, mass 252.312; SMILES C=C[C@H](/C=C/c1ccc(O)cc1)c1ccc(O)cc1; InChIKey VEAUNWQYYMXIRB-BOTMBNHJSA-N; synonyms (7R)-trans-hinokiresinol; MetaCyc CPD-17607; reaction: 4-coumaryl-4-coumarate => CO2 + (7R)-(E)-hinokiresinol (rxn42462)
(+)-DCA (cpd35476): formula C20H22O6, charge 0, mass 358.39; SMILES COc1cc([C@H]2Oc3c(OC)cc(/C=C/CO)cc3[C@@H]2CO)ccc1O; InChIKey KUSXBOZNRPQEON-LNFBDUAVSA-N; synonyms (+)-(2S,3R)-dehydrodiconiferyl alcohol; (+)-dehydrodiconiferyl alcohol; (2E)-3-[(2S,3R)-2-(4-hydroxy-3-methoxyphenyl)-3-(hydroxymethyl)-7-methoxy-2,3-dihydro-1-benzofuran-5-yl]prop-2-enol; (2S)-2alpha-[4-hydroxy-3-methoxyphenyl]-2,3-dihydro-5-[(E)-3-hydroxy-1-propenyl]-7-methoxybenzofuran-3beta-methanol; (2S,3R)-2,3-dihydro-2-(4-hydroxy-3-methoxyphenyl)-5-[(E)-3-hydroxy-1-propenyl]-3-hydroxymethyl-7-methoxybenzo[b]furan; (2S,3R)-2-(3-methoxy-4-hydroxyphenyl)-5-[(1E)-3-hydroxy-1-propenyl]-7-methoxy-2,3-dihydrobenzofuran-3-methanol; (2S,3R)-dehydrodiconiferyl alcohol; (2S,3R)-glycosmisic alcohol; MetaCyc CPD-18961; ChEBI 143256; reaction: NADPH + H+ + (+)-DCA <=> NADP + (R)-isodihydrodehydrodiconiferyl alcohol (rxn54742)
(3R,4R)-3-[(1R)-1-hydroxy-6-methyloctyl]-4-(hydroxymethyl)oxolan-2-one (cpd35477): formula C14H26O4, charge 0, mass 258.357; SMILES CCC(C)CCCC[C@@H](O)[C@@H]1C(=O)OC[C@H]1CO; InChIKey QZOCOXOCSGUGFC-KIGPFUIMSA-N; synonyms SCB3; MetaCyc CPD-19946; reaction: NADP + (3R,4R)-3-[(1R)-1-hydroxy-6-methyloctyl]-4-(hydroxymethyl)oxolan-2-one <=> NADPH + H+ + (4R)-4-(hydroxymethyl)-3-(6-methyloctanoyl)oxolan-2-one (rxn44018)
dTDP-N-acetyl-alpha-D-glucosamine (cpd35478): formula C18H27N3O16P2, charge -2, mass 603.369; SMILES CC(=O)N[C@H]1[C@@H](OP(=O)([O-])OP(=O)([O-])OC[C@H]2O[C@@H](n3cc(C)c(=O)[nH]c3=O)C[C@@H]2O)O[C@H](CO)[C@H](O)[C@@H]1O; InChIKey VVMPTOJVQUSSOO-YKMCZTFUSA-L; MetaCyc CPD-21485; reaction: H+ + TTP + N-Acetyl-alpha-D-glucosamine 1-phosphate <=> PPi + dTDP-N-acetyl-alpha-D-glucosamine (rxn48469)
4-acetamido-4,6-dideoxy-alpha-D-galactose (cpd35480): formula C8H15NO5, charge 0, mass 205.21; SMILES CC(=O)N[C@@H]1[C@H](O)[C@@H](O)[C@@H](O)O[C@@H]1C; InChIKey LMIZXKMXHCOVTQ-MMQOHUQSSA-N; synonyms 4-acetamido-alpha-D-fucose; 4N-acetyl-alpha-D-fucosamine; N-acetylthomosamine; Fuc4NAc; MetaCyc CPD-15611
(-)-gallocatechin (cpd35481): formula C15H14O7, charge 0, mass 306.271; SMILES Oc1cc(O)c2c(c1)O[C@@H](c1cc(O)c(O)c(O)c1)[C@H](O)C2; InChIKey XMOCLSLCDHWDHP-DOMZBBRYSA-N; synonyms (2S,3R)-gallocatechin; MetaCyc CPD-19098; reaction: 2 NADP + (-)-gallocatechin <=> 2 NADPH + 3 H+ + Ephdine (rxn44594)
VD844 (cpd35483): formula C7H6N2O2S2, charge 0, mass 214.257; SMILES CN(C=O)c1c2sscc-2[nH]c1=O; InChIKey BFQVDMXSAODADC-UHFFFAOYSA-N; MetaCyc CPD-17949
2,4,4',6-tetrahydroxydihydrochalcone (cpd35484): formula C15H14O5, charge 0, mass 274.273; SMILES O=C(CCc1c(O)cc(O)cc1O)c1ccc(O)cc1; InChIKey BGXMCVFPVOOLOC-UHFFFAOYSA-N; synonyms 3-(2,4,6-trihydroxyphenyl)-1-(4-hydroxyphenyl)-propan-1-one; MetaCyc CPD-15275
deoxytryptoquialanine (cpd35486): formula C27H26N4O6, charge 0, mass 502.526; SMILES CC(=O)O[C@@H](C)c1nc2ccccc2c(=O)n1[C@@H]1C[C@]2(OC1=O)c1ccccc1N1C(=O)C(C)(C)N[C@H]12; InChIKey IRWSNHNREOZOBF-AAONRLKRSA-N; MetaCyc CPD-17911
(S)-methyl thiobenzoate (cpd35487): formula C8H8OS, charge 0, mass 152.211; SMILES CSC(=O)c1ccccc1; InChIKey RQVWTMCUTHKGCM-UHFFFAOYSA-N; synonyms S-ethyl benzothioate; S-methyl benzenecarbothioate; methylthiobenzoate; methylthiobenzoic acid; thiobenzoic acid methyl ester; thiobenzoic acid methylthioester; MetaCyc CPD-14756; reaction: S-Adenosyl-L-methionine + benzenecarbothioc acid => S-Adenosyl-homocysteine + (S)-methyl thiobenzoate (rxn45754)
acarbose 7IV-phosphate (cpd35488): formula C25H43NO21P, charge -1, mass 723.575; SMILES C[C@H]1O[C@H](O[C@H]2[C@H](O)[C@@H](O)[C@@H](O[C@H]3[C@H](O)[C@@H](O)C(O)O[C@@H]3CO)O[C@@H]2CO)[C@H](O)[C@@H](O)[C@@H]1[NH2+][C@H]1C=C(COP(=O)([O-])[O-])[C@@H](O)[C@H](O)[C@H]1O; InChIKey VXXDSQWLTKKGLO-UGEKTDRHSA-M; synonyms 4,6-dideoxy-4-({(1S,4R,5S,6S)-4,5,6-trihydroxy-3-[(phosphonatooxy)methyl]cyclohex-2-en-1-yl}azaniumyl)-alpha-D-glucopyranosyl-(1->4)-alpha-D-glucopyranosyl-(1->4)-D-glucopyranose; acarbose 7(IV)-phosphate; MetaCyc CPD-17529; ChEBI 84975; reaction: ATP + Acarbose <=> ADP + acarbose 7IV-phosphate (rxn42383)
L-prolyl-L-leucine (cpd35489): formula C11H20N2O3, charge 0, mass 228.291; SMILES CC(C)C[C@H](NC(=O)[C@@H]1CCC[NH2+]1)C(=O)[O-]; InChIKey ZKQOUHVVXABNDG-IUCAKERBSA-N; synonyms Pro-Leu; MetaCyc CPD-20355
methyl (2S,3E,4S)-4-{2-[2-(3,4-dihydroxyphenyl)ethoxy]-2-oxoethyl}-3-ethylidene-2-hydroxy-3,4-dihydro-2H-pyran-5-carboxylate (cpd35490): formula C19H22O8, charge 0, mass 378.378; SMILES C/C=C1\[C@H](CC(=O)OCCc2ccc(O)c(O)c2)C(C(=O)OC)=CO[C@@H]1O; InChIKey BIWKXNFEOZXNLX-HWHRUHDTSA-N; synonyms oleuropein aglycone; MetaCyc CPD-20219; reaction: H2O + Oleuropein => D-Glucose + methyl (2S,3E,4S)-4-{2-[2-(3,4-dihydroxyphenyl)ethoxy]-2-oxoethyl}-3-ethylidene-2-hydroxy-3,4-dihydro-2H-pyran-5-carboxylate (rxn43323)
hygromycin A (cpd35491): formula C23H29NO12, charge 0, mass 511.482; SMILES CC(=O)[C@H]1O[C@@H](Oc2ccc(/C=C(\C)C(=O)N[C@H]3[C@H](O)[C@@H](O)[C@H]4OCO[C@H]4[C@@H]3O)cc2O)[C@@H](O)[C@@H]1O; InChIKey YQYJSBFKSSDGFO-YFPNOICHSA-N; MetaCyc CPD-15351
pyruvoyl-L-leucyl-L-methionine (cpd35492): formula C14H23N2O5S, charge -1, mass 331.406; SMILES CSCC[C@H](NC(=O)[C@H](CC(C)C)NC(=O)C(C)=O)C(=O)[O-]; InChIKey IBCOWJQKPHCZEK-QWRGUYRKSA-M; MetaCyc CPD-18253; reaction: NADPH + O2 + L-Methionine + L-Leucine + proto-zwittermicin A-L-alaninyl-[PKS] <=> 2 H2O + NADP + Polyketide-ACP-Proteins + proto-zwittermicin A + pyruvoyl-L-leucyl-L-methionine (rxn47275)
2,4,6-trihydroxybenzaldehyde (cpd35493): formula C7H6O4, charge 0, mass 154.122; SMILES O=Cc1c(O)cc(O)cc1O; InChIKey BTQAJGSMXCDDAJ-UHFFFAOYSA-N; MetaCyc CPD-20022
6-methyltetrahydropterin (cpd35496): formula C7H11N5O, charge 0, mass 181.197; SMILES CC1CNc2nc(N)[nH]c(=O)c2N1; InChIKey HWOZEJJVUCALGB-UHFFFAOYSA-N; MetaCyc CPD-14543
Batimastat (cpd35497): formula C23H31N3O4S2, charge 0, mass 477.636; SMILES CNC(=O)[C@H](Cc1ccccc1)NC(=O)[C@H](CC(C)C)[C@H](CSc1cccs1)C(=O)NO; InChIKey XFILPEOLDIKJHX-QYZOEREBSA-N; MetaCyc CPD-21519
(3S)-6-acetamido-3-aminohexanoate (cpd35498): formula C8H16N2O3, charge 0, mass 188.226; SMILES CC(=O)NCCC[C@H]([NH3+])CC(=O)[O-]; InChIKey MBZWIPOSTWTKSV-ZETCQYMHSA-N; synonyms (3S)-6-acetamido-3-azaniumylhexanoate; N(6)-acetyl-L-beta-lysine; N(6)-acetyl-beta-L-lysine; N6-acetyl-L-beta-lysine; Nepsilon-acetyl-L-beta-lysine; MetaCyc CPD-19847; ChEBI 137165; reaction: Acetyl-CoA + L-beta-Lysine <=> CoA + H+ + (3S)-6-acetamido-3-aminohexanoate (rxn44215)
an N-acetyl-alpha-neuraminyl-(2->6)-beta-D-galactosyl-(1->4)-N-acetyl-beta-D-glucosaminyl-R (cpd35500): formula C25H40N2O19R, charge -1; SMILES *O[C@@H]1O[C@H](CO)[C@@H](O[C@@H]2O[C@H](CO[C@@]3(C(=O)[O-])C[C@H](O)[C@@H](NC(C)=O)[C@H]([C@H](O)[C@H](O)CO)O3)[C@H](O)[C@H](O)[C@H]2O)[C@H](O)[C@H]1NC(C)=O; MetaCyc CPD-16483; reaction: CMP-N-acetylneuraminate + beta-D-Galactosyl-1,4-N-acetyl-D-glucosaminyl-glycoprotein <=> CMP + H+ + an N-acetyl-alpha-neuraminyl-(2->6)-beta-D-galactosyl-(1->4)-N-acetyl-beta-D-glucosaminyl-R (rxn43801)
beta-D-galactose-1-phosphate (cpd35502): formula C6H11O9P, charge -2; SMILES O=P([O-])([O-])O[C@@H]1O[C@H](CO)[C@H](O)[C@H](O)[C@H]1O; InChIKey HXXFSFRBOHSIMQ-PHYPRBDBSA-L; synonyms beta-D-galactopyranse 1-phosphate; beta-D-galactose 1-phosphate; MetaCyc CPD0-2637
core oligosaccharide-lipid A (Salmonella arizonae) (cpd35503): formula C161H280N2O88P4, charge -10, mass 3775.838; SMILES CCCCCCCCCCCCCC(=O)O[C@H](CCCCCCCCCCC)CC(=O)O[C@@H]1[C@@H](NC(=O)C[C@@H](CCCCCCCCCCC)OC(=O)CCCCCCCCCCC)[C@H](OC[C@H]2O[C@H](OP(=O)([O-])[O-])[C@H](NC(=O)C[C@H](O)CCCCCCCCCCC)[C@@H](OC(=O)C[C@H](O)CCCCCCCCCCC)[C@@H]2O)O[C@H](CO[C@]2(C(=O)[O-])C[C@@H](O[C@]3(C(=O)[O-])C[C@@H](O)[C@@H](O)[C@@H]([C@H](O)CO)O3)[C@@H](O[C@H]3O[C@H]([C@@H](O)CO)[C@@H](OP(=O)([O-])[O-])[C@H](O[C@@H]4O[C@H]([C@H](O)CO[C@H]5O[C@H]([C@@H](O)CO)[C@@H](O)[C@H](O)[C@@H]5O)[C@@H](OP(=O)([O-])[O-])[C@H](O[C@H]5O[C@H](CO[C@H]6O[C@H](CO)[C@H](O)[C@H](O)[C@H]6O)[C@@H](O)[C@H](O[C@H]6O[C@H](CO)[C@H](O)[C@H](O)[C@H]6O[C@H]6O[C@H](CO)[C@H](O)[C@H](O)[C@H]6O[C@@H]6O[C@H](CO)[C@@H](O)[C@H](O)[C@H]6O)[C@H]5O)[C@@H]4O)[C@@H]3O)[C@@H]([C@H](O)CO)O2)[C@H]1OP(=O)([O-])[O-]; InChIKey XKOAJWOQMQEUBJ-HOSTZJNVSA-D; synonyms lipid A-core oligosaccharide (Salmonella arizonae); MetaCyc CPD-21538
cyanidin O-O-[6-O-(6-O-feruloyl-beta-D-glucosyl)-2-O-beta-D-xylosyl-beta-D-galactoside] (cpd35504): formula C42H45O23, charge -1, mass 917.804; SMILES COc1cc(C=CC([O-])=[O+]C[C@H]2O[C@@H](OC[C@H]3O[C@H](Oc4cc5c(=O)[cH-]c(=O)cc-5oc4-c4ccc(O)c(O)c4)[C@H](O[C@@H]4OC[C@@H](O)[C@H](O)[C@H]4O)[C@@H](O)[C@H]3O)[C@H](O)[C@@H](O)[C@@H]2O)ccc1O; InChIKey YMQCCPSZMBYSIY-VSHALLICSA-M; synonyms cyanidin 3-O-[6-O-feruloyl-beta-D-glucosyl-(1->6)]-[beta-D-xylosyl-(1->2)]-beta-D-galactoside; MetaCyc CPD-16529; reaction: 1-Feruloyl-D-glucose + cyanidin 3-O-(6-O-beta-D-glucosyl-2-O-beta-D-xylosyl-beta-D-galactoside) <=> D-Glucose + H+ + cyanidin O-O-[6-O-(6-O-feruloyl-beta-D-glucosyl)-2-O-beta-D-xylosyl-beta-D-galactoside] (rxn42790)
2,2-Dimethyl-N-(2,4,6-trimethoxyphenyl)dodecanamide (cpd35506): formula C23H39NO4, charge 0, mass 393.565; SMILES CCCCCCCCCCC(C)(C)C(=O)Nc1c(OC)cc(OC)cc1OC; InChIKey WAFNZAURAWBNDZ-UHFFFAOYSA-N; synonyms CI 976; MetaCyc CPD-16492
ligstroside (cpd35507): formula C26H34O11, charge 0, mass 522.548; SMILES C/C=C1/[C@H](O[C@@H]2C[C@H](CO)[C@@H](O)[C@H](O)[C@H]2O)OC=C(C(=O)OC)[C@H]1CC(=O)OCCc1ccc(O)cc1; InChIKey JKSFASPRLRASCA-RAYSGTGISA-N; synonyms methyl (2S,3E,4S)-3-ethylidene-2-(beta-D-glucopyranosyloxy)-4-{2-[2-(4-hydroxyphenyl)ethoxy]-2-oxoethyl}-3,4-dihydro-2H-pyran-5-carboxylate; MetaCyc CPD-20220
PETN (cpd35509): formula C5H8N4O12, charge 0, mass 316.138; SMILES O=[N+]([O-])OCC(CO[N+](=O)[O-])(CO[N+](=O)[O-])CO[N+](=O)[O-]; InChIKey TZRXHJWUDPFEEY-UHFFFAOYSA-N; synonyms pentaerythritol tetranitrate; MetaCyc CPD0-2530
3,7,4'-trimethylquercetagetin 3'-O-beta-D-glucoside (cpd35512): formula C24H25O13, charge -1, mass 522.462; SMILES COc1ccc(-c2oc3cc(OC)c(O)c([O-])c3c(=O)c2OC)cc1O[C@@H]1O[C@H](CO)[C@@H](O)[C@H](O)[C@H]1O; InChIKey MZSDWGJFUQVMRD-LKOQWUSFSA-M; MetaCyc CPD-14886; reaction: UDP-glucose + Oxyayanin B <=> UDP + H+ + 3,7,4'-trimethylquercetagetin 3'-O-beta-D-glucoside (rxn43826)
dephospho-5,6,7,8-tetrahydromethanopterin (cpd35517): formula C25H38N6O9, charge 0, mass 566.61; SMILES C[C@@H]1Nc2nc(N)[nH]c(=O)c2N[C@H]1[C@@H](C)Nc1ccc(C[C@H](O)[C@H](O)[C@H](O)CO[C@H]2O[C@H](CO)[C@@H](O)[C@H]2O)cc1; InChIKey FYQSPLXRGGFXEX-LHISNHSLSA-N; synonyms dephospho-H4MPT; dephospho-THMPT; dephospho-tetrahydromethanopterin; MetaCyc CPD-16799
4-ethyloctanoate (cpd35519): formula C10H19O2, charge -1, mass 171.259; SMILES CCCCC(CC)CCC(=O)[O-]; InChIKey PWKJMPFEQOHBAC-UHFFFAOYSA-M; MetaCyc CPD-21106